A KEGG ortholog group

Name of this ortholog: multicomponent Na+:H+ antiporter subunit B
KEGG ortholog K05566
Symbol: mnhB, mrpB

Genes in model organisms
Bacillus subtilis subsp. subtilis 168: mrpB
Synechocystis sp. PCC 6803: slr2012
